Malonyl-CoA biosynthesis in Synechococcus sp. (strain JA-3-3Ab) (Cyanobacteria bacterium Yellowstone A-Prime)

Class: Lipid metabolism

Sub-pathway: malonyl-CoA from acetyl-CoA
Step 1 of 1: Acetyl-coenzyme A carboxylase carboxyl transferase subunit beta, gene accD (CYA_2104), UniProt Q2JSX0, EC 2.1.3.15
  N(6)-carboxybiotinyl-L-lysyl-[protein] + acetyl-CoA = N(6)-biotinyl-L-lysyl-[protein] + malonyl-CoA [RHEA:54728]
  Cofactors: Zn(2+)
  Location: Cytoplasm
  Evidence for the pathway: by sequence model
